MNXR103080: PPAP 18 0 18 1

Reaction: Dag hs 18 0 18 1 + phosphate = Pa hs 18 0 18 1 + H2O
Not balanced or not checked.

The same reaction in each source database:
- BiGG PPAP_18_0_18_1 (PPAP 18 0 18 1): Phosphate + Dag hs 18 0 18 1[c] = H2O H2O + Pa hs 18 0 18 1[c]
